RvE1 Biosynthesis
Therapeutic Targets for Management of Periodontitis and Diabetes. Corneliu Sima, et al. Curr Med Chem. 2016 Apr;22(15):2216-2237. PMC5087758, F7

RvE1 Biosynthesis. RvE1 is synthesized through neutrophil-endothelial cell crosstalk from EPA. Endothelial cells produces an RvE1 intermediate, 18R-hydroxy-EPA, through the 15-LOX pathway (either a 15-LOX or an acetylated COX-2 by aspirin). The leukocyte processes 18R-hydroxy-EPA through the 5-LOX pathway to produce RvE1, the final active mediator that is released to act locally having a short half-life. Synthetic RvE1, which has a longer half-life, inhibited neutrophil infiltration in different disease models including peritonitis, colitis, acute lung injury, asthma and periodontal disease. It also promoted molecular pathways characteristic to the resolution phase of inflammation.

Automatic matches of the figure's words to Homo sapiens gene names (unchecked): TIMP1, ALOX15, PTGS2, MTCO2P12, ALOX5, CMKLR1, GFER, LTB4R
